Pathway figure: Schematic representation outlining feedback inhibition of the SREBP pathway (A) and transcriptional activity of the SREBP proteins in relation to downregulation of the Npc1 gene (B)
Paper: The Niemann-Pick C1 Gene Is Downregulated in Livers of C57BL/6J Mice by Dietary Fatty Acids, but Not Dietary Cholesterol, through Feedback Inhibition of the SREBP Pathway. David Jelinek, et al. J Nutr. 2012 Nov;142(11):1935-1942. PMC3497932, F3
Text mining of the figure suggests these Homo sapiens genes: SREBF1, SREBF2, ATM, SLTM

Caption: Schematic representation outlining feedback inhibition of the SREBP pathway (A) and transcriptional activity of the SREBP proteins in relation to downregulation of the Npc1 gene (B). The SREBP-1 pathway is feedback inhibited at the transcriptional level by fatty acids inhibiting LXR and decreasing the amounts of Srebp-1 mRNA. Alternative splicing of Srebp-1 mRNA is responsible for the relative amounts of Srebp-1a and Srebp-1c mRNA. It has been reported that the relative amounts of Srebp-1a mRNA to Srebp-1c mRNA are present at a ratio of 1 to 8.8 in mouse liver and at a ratio of 1 to 0.5 in mouse fibroblasts. The SREBP-1 pathway is also feedback inhibited at the post-translational level by fatty acids that inhibit UBXD8 and sterols (cholesterol and oxysterol) that inhibit SCAP and INSIG, respectively, to decrease the amounts of m-SREBP-1a and m-SREBP-1c protein. In contrast, the SREBP-2 pathway is feedback inhibited at both the transcriptional and post-translational levels by sterol to decrease the amounts of Srebp-2 mRNA and m-SREBP-2 protein. The m-SREBP-1a protein has high transcriptional activity for both SRE-like and classic SRE sequences (bold lines/arrows), whereas the m-SREBP-1c protein has moderate transcriptional activity for the SRE-like sequence (medium line/arrow). Similarly, the m-SREBP-2 protein has moderate transcriptional activity for the SRE-like sequence (medium line/arrow) and high transcriptional activity for the classic SRE sequence (bold line/arrow). m, mature; p, precursor; SRE, sterol regulatory element; SREBP, sterol regulatory element–binding protein.
